Pathway figure: Cell competition mechanisms
Paper: Modelling Cooperative Tumorigenesis in Drosophila. Helena E. Richardson, et al. Biomed Res Int. 2018;2018:4258387. PMC5859872, Figure 1
Candidate Homo sapiens genes, from OCR of the figure and alias matching: WG, SCRIB, ROBO2, PVR

Caption: Cell competition mechanisms. The three main types of cell competition are shown. Mutant cells are in pink, wild-type cells are in blue, hemocytes are in grey, and the basement membrane (basal lamina) is in purple. (a) Classical cell competition: within an epithelium, cells with reduced levels of dMyc, ribosomal subunits mutants (minutes), Jak-Stat or Wg signalling, or high levels of Hippo signalling (losers) are eliminated by apoptosis, induced by the surrounding wild-type cells (winners). The loser cells express on their cell surface the Flower-Lose (FweLose) isoform (red dots), which marks them for elimination when in contact with the surrounding wild-type cells that express the Flower-Ubi (FweUbi) isoform (green dots). Additionally, signalling via the Spätzle ligand and Toll-Like Receptors (TLRs) in the loser cells triggers cell death via upregulation of cell death inducers, Rpr or Hid. Cells with upregulated Hippo signalling (or yki mutants) exhibit decreased dMyc levels, but cells with decreased ribosomal function, Jak-Stat, or Wg signalling undergo dMyc-independent cell competition. (b) Supercompetition: cells with high levels of dMyc, Jak-Stat, increased Wg signalling, or decreased Hippo signalling show “supercompetitor” behaviour and induce apoptosis in neighbouring wild-type cells. This occurs via the Flower-code or via Spätzle-TLR signalling in the loser cells. (c) Cell polarity mutant cell competition: cell polarity-impaired mutant cells are recognized by their epithelial neighbours or hemocytes (grey) and the TNFR-JNK signalling ligand, Egr (TNF), which is secreted by the wild-type epithelial cells or hemocytes. Mutant cells are removed by JNK-dependent and caspase-dependent apoptosis. JNK activation in neighbouring wild-type cells together with PVR, ELMO, and Mbc signalling is required in the wild-type cells for the removal of the dying cells. Hemocytes play the predominant role in engulfment and removal of the dead cells. The interaction of PTP10D in the mutant cell with SAS in the wild-type cell is important for “loser” cell fate of the polarity-impaired mutant cell. The Slit-Robo-Ena signalling pathway plays an important role in basal extrusion of the mutant cell, where the hemocytes are localized.
